Pathway: pyrroloquinoline quinone biosynthesis
Organism: Cupriavidus necator (strain ATCC 17699 / DSM 428 / KCTC 22496 / NCIMB 10442 / H16 / Stanier 337) (Ralstonia eutropha)

Class: Cofactor biosynthesis

Member: Coenzyme PQQ synthesis protein B, gene pqqB (H16_B1052), UniProt Q0K2D1
  Function: May be involved in the transport of PQQ or its precursor to the periplasm.
  Evidence for the pathway: by sequence model
